Organism: Saccharomyces cerevisiae S288C
Source: Gene Ontology annotations (SGD)

Targets (2):
- MRPL32 (P25348), mitochondrial 54S ribosomal protein bL32m MRPL32: target of metallopeptidase activity, mutant phenotype, during or as part of protein maturation, PMID 16239145; target of metallopeptidase activity, direct assay, during or as part of protein maturation, PMID 21610694
- CCP1 (P00431), cytochrome-c peroxidase: target of membrane protein dislocase activity, direct assay, during or as part of protein maturation, PMID 17245427

Protein: YTA12
Regulator gene: S000004695, m-AAA protease subunit YTA12
